Complex: Calcineurin-Calmodulin complex
Organism: Caenorhabditis elegans
Complex Portal accession: CPX-1128
Also called: PP2B complex; Calcineurin; Tax-6-Cnb-1 complex; Cna-1-Cnb-1 complex
Assembly: Heterotrimer.

A calcium-dependent, calmodulin-stimulated serine/threonine protein phosphatase complex that is activated by elevated cytoplasmic calcium ion concentrations. Important for many cellular processes including development, egg-laying, fertility, cuticle formation, proliferation, thermotaxis, behaviour and lifespan.

Properties: Calcineurin substrates share a recognition sequence of the formula PxIxIT. At low calcium concentrations, the catalytic subunit tax-6 exists in an inactive state, where the autoinhibitory domain (AID) binds to the active-site cleft of the catalytic domain. Upon an increase in calcium concentration the regulatory subunits cnb-1 and Calmodulin (cmd-1) each bind four calcium ions causing a conformational change of the regulatory domain of tax-6 which leads to activation of the phosphatase. The regulatory subunit cnb-1 is tightly associated, myristoylated and binds Ca2+ via four Ca2+-binding EF-hand motifs. Phosphatase activity of tax-6 is inhibited by the immunosuppressant drug cyclophilin-CsA.

Gene Ontology: calcineurin complex (GO:0005955); protein serine/threonine phosphatase activity (GO:0004722); calcium ion binding (GO:0005509); calcium-dependent protein serine/threonine phosphatase activity (GO:0004723)

Components:
1. iron(3+) (CHEBI:29034)
2. zinc(2+) (CHEBI:29105)
3. calcium(2+) (CHEBI:29108)
4. cnb-1 (Protein phosphatase 2B regulatory subunit cnb-1, UniProt G5EDN6)
5. cmd-1 (Calmodulin, UniProt O16305)
6. tax-6 (Serine/threonine-protein phosphatase 2B catalytic subunit, UniProt Q0G819)

EC: 3.1.3.16
Rhea reactions: RHEA:20629
Evidence: biological system reconstruction evidence based on inference from background scientific knowledge used in manual assertion (ECO:0005547)
References: PMID 17854888